CIRH1A: innate immunity interactions
Curated in InnateDB. Organism: Homo sapiens.

- APP physically associates with CIRH1A (physical association). protein array, PMID 21832049
- RNF2 (RING1B) physically associates with CIRH1A (physical association). anti bait coimmunoprecipitation, epithelial cell, prostate gland, PMID 24457600